Caption: Comparative analysis of transcriptome between yellow and white mushrooms. (a) BLAST software was utilized to compare the Unigene sequence with NR, Swiss-Prot, GO, COG, KOG, and KEGG databases. (b) Differentially expressed genes between yellow and white mushrooms, where red represents the number of genes upregulated in white mushroom. (c) Simulation diagram of riboflavin metabolic pathway and riboflavin transport in cells. Arrows represent the direction of the composite, “+” represents that PUT3 positively regulates FlMCH5, and “–” represents that PUT3 negatively regulates PUT2.
Paper: Chemical Constituents and Molecular Mechanism of the Yellow Phenotype of Yellow Mushroom (Floccularia luteovirens). Xiaolong Gan, et al. J Fungi (Basel). 2022 Mar;8(3):314. PMC8949800, F2
Pathway figure: Chemical Constituents and Molecular Mechanism of the Yellow Phenotype of Yellow Mushroom (Floccularia luteovirens)
